DBH (Homo sapiens): relations recorded in PathBank
Pathway Commons derived these pairs by rule from the database's reactions. Any PMIDs belong to those reactions, and may not test the pair.

DBH catalyses a step that follows the step catalysed by DRD1.
DBH catalyses a step that precedes the step catalysed by ALDH6A1; AQP1; AQP2; AQP3; BST1; ENPP1; GCH1; GCHFR; MAT2A; MAT2B; NADSYN1.